Organism: Shewanella baltica (strain OS195)

Sub-pathway: L-histidine from 5-phospho-alpha-D-ribose 1-diphosphate
Step 1 of 9: ATP phosphoribosyltransferase, gene hisG (Sbal195_2536), UniProt A9L4B4, EC 2.4.2.17
  1-(5-phospho-beta-D-ribosyl)-ATP + diphosphate = 5-phospho-alpha-D-ribose 1-diphosphate + ATP [RHEA:18473]
  Cofactors: Mg(2+)
  Regulation: Feedback inhibited by histidine.
  Location: Cytoplasm
  Function: Catalyzes the condensation of ATP and 5-phosphoribose 1-diphosphate to form N'-(5'-phosphoribosyl)-ATP (PR-ATP). Has a crucial role in the pathway because the rate of histidine biosynthesis seems to be controlled primarily by regulation of HisG enzymatic activity.
  Evidence for the pathway: by sequence model
Step 4 of 9: 1-(5-phosphoribosyl)-5-[(5-phosphoribosylamino)methylideneamino] imidazole-4-carboxamide isomerase, gene hisA (Sbal195_2541), UniProt A9L4B9, EC 5.3.1.16
  1-(5-phospho-beta-D-ribosyl)-5-[(5-phospho-beta-D-ribosylamino)methylideneamino]imidazole-4-carboxamide = 5-[(5-phospho-1-deoxy-D-ribulos-1-ylimino)methylamino]-1-(5-phospho-beta-D-ribosyl)imidazole-4-carboxamide [RHEA:15469]
  Location: Cytoplasm
  Evidence for the pathway: by sequence model
Step 5 of 9: Imidazole glycerol phosphate synthase subunit HisF, gene hisF (Sbal195_2542), UniProt A9L4C0, EC 4.3.2.10
  5-[(5-phospho-1-deoxy-D-ribulos-1-ylimino)methylamino]-1-(5-phospho-beta-D-ribosyl)imidazole-4-carboxamide + L-glutamine = D-erythro-1-(imidazol-4-yl)glycerol 3-phosphate + 5-amino-1-(5-phospho-beta-D-ribosyl)imidazole-4-carboxamide + L-glutamate + H(+) [RHEA:24793]
  Location: Cytoplasm
  Function: IGPS catalyzes the conversion of PRFAR and glutamine to IGP, AICAR and glutamate. The HisF subunit catalyzes the cyclization activity that produces IGP and AICAR from PRFAR using the ammonia provided by the HisH subunit.
  Evidence for the pathway: by sequence model

Pathway: L-histidine biosynthesis (amino-acid biosynthesis) in Shewanella baltica (strain OS195).
